flavone synthase I
Rhea reaction RHEA:32755

Enzyme classification: EC 1.14.20.5, flavone synthase I
Equation: (2S)-naringenin + 2-oxoglutarate + O2 = apigenin + succinate + CO2 + H2O + H(+)
Left side:
- (2S)-naringenin [(S)-naringenin]: CHEBI:17846; formula C15H12O5, charge 0; SMILES O=C1C[C@@H](c2ccc(O)cc2)Oc2cc(O)cc(O)c21
- 2-oxoglutarate [2-oxoglutarate(2−)]: CHEBI:16810; formula C5H4O5, charge -2; SMILES O=C([O-])CCC(=O)C(=O)[O-]
- O2 [dioxygen]: CHEBI:15379; formula O2, charge 0; SMILES O=O
Right side:
- apigenin [apigenin-7-olate]: CHEBI:58470; formula C15H9O5, charge -1; SMILES O=c1cc(-c2ccc(O)cc2)oc2cc([O-])cc(O)c12
- succinate [succinate(2−)]: CHEBI:30031; formula C4H4O4, charge -2; SMILES O=C([O-])CCC(=O)[O-]
- CO2 [carbon dioxide]: CHEBI:16526; formula CO2, charge 0; SMILES O=C=O
- H2O [water]: CHEBI:15377; formula H2O, charge 0; SMILES O
- H(+) [hydron]: CHEBI:15378; formula H, charge 1; SMILES [H+]
Reaction SMILES (left to right): O=C1C[C@@H](C2=CC=C(O)C=C2)OC2=CC(O)=CC(O)=C12.O=C([O-])CCC(=O)C(=O)[O-].O=O>>O=C1C=C(C2=CC=C(O)C=C2)OC2=C1C(O)=CC([O-])=C2.O=C([O-])CCC(=O)[O-].O=C=O.[H]O[H].[H+]
Status: approved, chemically balanced.
Gene Ontology function: GO:0033759 flavone synthase activity
Cross-references: MetaCyc RXN-7686; KEGG R02445
Specific form of: a flavanone + 2-oxoglutarate + O2 = a flavone + succinate + CO2 + H2O (RHEA:10448)

Literature: PMID:38474023, PMID:11524111
